Organism: Mus musculus
Source: miRTarBase
Content: experimentally tested microRNA to target interactions; genes are those of the organism named

Weak evidence from HITS-CLIP, PMID 21258322 (1):
Suds3

microRNA: mmu-miR-1306-3p
